Kinase: RPS6KA5 (ribosomal protein S6 kinase A5)
Species: Homo sapiens
Database: PhosphoSitePlus kinase-substrate dataset
Notation: residue and position, then seven residues on each side, with modifiable residues in lower case

Substrates (15):
- H2AC17 (H2A clustered histone 17): S1 _______sGrGkQGG in Histone (in vitro)
- WNK1 (WNK lysine deficient protein kinase 1): T60 EYRRRRHtMDKDSrG (in vitro)
- RELA (RELA proto-oncogene, NF-kB subunit): S276 sMQLRRPsDRELsEP in RHD_dimer (in vivo and in vitro)
- ATXN1 (ataxin 1): S775 AtRKRRWsAPESRKL (in vivo and in vitro)
- RPS6KA5 (ribosomal protein S6 kinase A5): S376 EKLFQGysFVAPsIL in Pkinase_C (in vivo and in vitro); S381 GysFVAPsILFkRNA (in vivo and in vitro); S212 DETERAYsFCGTIEY in Pkinase (in vivo and in vitro); S752 KMKKTstsTETRsss (in vivo and in vitro); S750 RRKMKKTstsTETRs (in vivo and in vitro); S758 tsTETRssssESSHS (in vivo and in vitro)
- KDM3A (lysine demethylase 3A): S264 IGAVKRKssENNGTL (in vivo and in vitro)
- H3C1 (H3 clustered histone 1): S10 tkQtArkstGGkAPr in Histone (in vivo and in vitro); S28 ATkAArksAPATGGV in Histone (in vivo and in vitro)
- RARA (retinoic acid receptor alpha): S369 YVRKRRPsRPHMFPK in Hormone_recep (in vivo and in vitro)
- ELK1 (ETS transcription factor ELK1): S383 IHFWSTLsPIAPRsP (in vitro)
- ATF1 (activating transcription factor 1): S63 GILARRPsyRKILkD in pKID (in vivo and in vitro)
- CREB1 (cAMP responsive element binding protein 1): S119 EILsRRPsyRkILND in pKID (in vivo and in vitro)
- TH (tyrosine hydroxylase): S40 RFIGRRQsLIEDARK in TOH_N (in vitro)
- CBX3 (chromobox 3): S93 kDGtKRksLsDsEsD (in vivo and in vitro)
- LRRC8A (leucine rich repeat containing 8 VRAC subunit A): S217 PMLQRtKsRIEQGIV in Pannexin_like (in vitro)
- SRF (serum response factor): S103 RGLKRsLsEMEIGMV (in vitro)
